Transport systems of one family in the Transporter Classification Database (Holins).

Putative holin/viroporin of 81 aas and 2 TMSs
Example: Putative holin of Acholeplasma phage L2
Protein: P42537 - Uncharacterized 9.6 kDa protein - Acholeplasma phage L2 (Bacteriophage L2) - 2 TMS

Uncharacterized protein of 75 aas and 2 TMSs.
Example: UP of Acholeplasma brassicae
Protein: U4KN65 - Uncharacterized protein - Acholeplasma brassicae - 2 TMS

The entry described above is The Putative Acholeplasma Phage L2 Holin (L2 Holin) Family (TC 1.E.59).